Category: PEELING SKIN SYNDROME
Organism: Homo sapiens
Source: DisGeNet, disease

Members (12):
CARD14, CAST, CDSN, CHST8, CSTA, EDA, KRT10, KRT2, SERPINB8, TGM5, TP63, TRPV3